3,5-diiodo-L-tyrosine (Homo sapiens): relations recorded in Recon X
The pairs below are inferred automatically from reactions and complexes. Any citations are for those, not for the pair itself.

3,5-diiodo-L-tyrosine is produced from 3-iodo-L-tyrosine [PMID 2997169]; iodine atom [PMID 2997169].
3,5-diiodo-L-tyrosine is used to produce 2-aminoacrylic acid [PMID 2997169, 3153466, 3475693]; 3,3',5-triiodo-L-thyronine [PMID 2997169, 3153466, 3475693]; L-thyroxine [PMID 2997169, 3153466, 3475693].
3,5-diiodo-L-tyrosine reacts with 3-iodo-L-tyrosine [PMID 2997169, 3153466, 3475693]; hydrogen peroxide [PMID 2997169, 3153466, 3475693].